Reaction: 4-aminobutanoate + L-ornithine = N(2)-(4-aminobutanoyl)-L-ornithine + H2O
Mass and charge balanced.
Compounds:
- 4-aminobutanoate (MNXM192; chebi:59888), C4H9NO2, charge 0, SMILES [NH3+]CCCC(=O)[O-]
- L-ornithine (MNXM741175; chebi:46911), C5H13N2O2, charge 1, SMILES [NH3+]CCC[C@H]([NH3+])C(=O)[O-]
- N(2)-(4-aminobutanoyl)-L-ornithine (MNXM746999; chebi:143160), C9H20N3O3, charge 1, SMILES [NH3+]CCCC(=O)N[C@@H](CCC[NH3+])C(=O)[O-]
- H2O (WATER; mnx:WATER), H2O, charge 0, SMILES [H]O[H]

The same reaction in each source database:
- Rhea: N(2)-(4-aminobutanoyl)-L-ornithine + H2O = 4-aminobutanoate + L-ornithine

Names: Xaa-Arg dipeptidase
EC numbers: 3.4.13.4 (Xaa-Arg dipeptidase)
Source identifiers: Rhea 59624
MetaNetX MNXR171340
